OptFlux repository model iCce806: Fatty Acid Synthesis
Organism: an organism that the file does not name
44 reactions and 20 genes.

1. acetyl CoA carboxylase, EC 6.4.1.2
   Acetyl CoA + ATP + Bicarbonate -> ADP + H+ + Malonyl CoA + Phosphate  (cytosol)
   Genes: cce_2082 and cce_3275 and cce_3933 and cce_2121

2. Malonyl CoA acyl carrier protein S malonyltransferase, EC 2.3.1.39
   Acyl carrier protein + Malonyl CoA -> CoA + Malonyl acyl carrier protein  (cytosol)
   Genes: (cce_3425) or (cce_1583)

3. Acyl acyl carrier protein malonyl acyl carrier protein C acyltransferase decarboxylating, EC 2.3.1.41
   Acetyl ACP + H+ + Malonyl acyl carrier protein -> Acyl carrier protein + Acetoacetyl ACP + CO2  (cytosol)
   Genes: cce_4118

4. Acetyl CoA acyl carrier protein S acetyltransferase, EC 2.3.1.38
   Acetyl CoA + Acyl carrier protein -> Acetyl ACP + CoA  (cytosol)
   Genes: cce_1584

5. 3R 3 Hydroxybutanoyl acyl carrier protein NADP oxidoreductase, EC 1.1.1.100
   Acetoacetyl ACP + H+ + Nicotinamide adenine dinucleotide phosphate reduced -> 3R 3 Hydroxybutanoyl acyl carrier protein + NADP+  (cytosol)
   Genes: cce_2412

6. 3R 3 Hydroxybutanoyl acyl carrier protein hydro lyase, EC 4.2.1.58
   3R 3 Hydroxybutanoyl acyl carrier protein -> But 2 enoyl acyl carrier protein + H2O  (cytosol)
   Genes: cce_2696

7. Butyryl acyl carrier protein malonyl CoA C acyltransferase, EC 1.3.1.10
   But 2 enoyl acyl carrier protein + H+ + Nicotinamide adenine dinucleotide phosphate reduced -> Butyryl acyl carrier protein + NADP+  (cytosol)
   Genes: cce_0460

8. Butyryl acyl carrier protein malonyl acyl carrier proteinC acyltransferase decarboxylating, EC 2.3.1.41
   Butyryl acyl carrier protein + H+ + Malonyl acyl carrier protein -> 3 Oxohexanoyl acyl carrier protein + Acyl carrier protein + CO2  (cytosol)
   Genes: cce_4118

9. 3R 3 Hydroxyhexanoyl acyl carrier protein NADP oxidoreductase, EC 1.1.1.100
   3 Oxohexanoyl acyl carrier protein + H+ + Nicotinamide adenine dinucleotide phosphate reduced -> R 3 Hydroxyhexanoyl acp + NADP+  (cytosol)
   Genes: cce_2412

10. 3R 3 Hydroxybutanoyl acyl carrier protein hydro lyase, EC 4.2.1.58
   R 3 Hydroxyhexanoyl acp -> trans Hex 2 enoyl acp + H2O  (cytosol)
   Genes: cce_2696

11. Hexanoyl acyl carrier protein malonyl CoA C acyltransferase, EC 1.3.1.10
   trans Hex 2 enoyl acp + H+ + Nicotinamide adenine dinucleotide reduced -> Hexanoyl acyl carrier protein + NAD+  (cytosol)
   Genes: cce_0460

12. Hexanoyl acyl carrier protein malonyl acyl carrier protein C acyltransferase, EC 2.3.1.41
   H+ + Hexanoyl acyl carrier protein + Malonyl acyl carrier protein -> 3 Oxooctanoyl acyl carrier protein + Acyl carrier protein + CO2  (cytosol)
   Genes: cce_4118

13. 3R 3 Hydroxyoctanoyl acyl carrier protein NADP oxidoreductase, EC 1.1.1.100
   3 Oxooctanoyl acyl carrier protein + H+ + Nicotinamide adenine dinucleotide phosphate reduced -> R 3 Hydroxyoctanoyl acyl carrier protein + NADP+  (cytosol)
   Genes: cce_2412

14. 3R 3 Hydroxybutanoyl acyl carrier protein hydro lyase, EC 4.2.1.58
   R 3 Hydroxyoctanoyl acyl carrier protein -> trans Oct 2 enoyl acp + H2O  (cytosol)
   Genes: cce_2696

15. Octanoyl acyl carrier protein malonyl CoA C acyltransferase, EC 1.3.1.10
   trans Oct 2 enoyl acp + H+ + Nicotinamide adenine dinucleotide reduced -> NAD+ + Octanoyl acyl carrier protein  (cytosol)
   Genes: cce_0460

16. Octanoyl acyl carrier protein malonyl acyl carrier protein C acyltransferase decarboxylating, EC 2.3.1.41
   H+ + Malonyl acyl carrier protein + Octanoyl acyl carrier protein -> 3 Oxodecanoyl acyl carrier protein + Acyl carrier protein + CO2  (cytosol)
   Genes: cce_4118

17. 3R 3 Hydroxydecanoyl acyl carrier protein NADP oxidoreductase, EC 1.1.1.100
   3 Oxodecanoyl acyl carrier protein + H+ + Nicotinamide adenine dinucleotide phosphate reduced -> 3R 3 Hydroxydecanoyl acyl carrier protein + NADP+  (cytosol)
   Genes: cce_2412

18. 3R 3 Hydroxybutanoyl acyl carrier protein hydro lyase, EC 4.2.1.58
   3R 3 Hydroxydecanoyl acyl carrier protein -> trans Dec 2 enoyl acyl carrier protein + H2O  (cytosol)
   Genes: cce_2696

19. Decanoyl acyl carrier protein malonyl CoA C acyltransferase, EC 1.3.1.10
   trans Dec 2 enoyl acyl carrier protein + H+ + Nicotinamide adenine dinucleotide reduced -> Decanoyl acyl carrier protein + NAD+  (cytosol)
   Genes: cce_0460

20. Decanoyl acyl carrier protein malonyl acyl carrier protein C acyltransferase, EC 2.3.1.41
   Decanoyl acyl carrier protein + H+ + Malonyl acyl carrier protein -> 3 Oxododecanoyl acyl carrier protein + Acyl carrier protein + CO2  (cytosol)
   Genes: cce_4118

21. 3R 3 Hydroxydodecanoyl acyl carrier protein NADP oxidoreductase, EC 1.1.1.100
   3 Oxododecanoyl acyl carrier protein + H+ + Nicotinamide adenine dinucleotide phosphate reduced -> R 3 Hydroxydodecanoyl acyl carrier protein + NADP+  (cytosol)
   Genes: cce_2412

22. 3R 3 Hydroxybutanoyl acyl carrier protein hydro lyase, EC 4.2.1.58
   R 3 Hydroxydodecanoyl acyl carrier protein -> trans Dodec 2 enoyl acyl carrier protein + H2O  (cytosol)
   Genes: cce_2696

23. Dodecanoyl acyl carrier protein malonyl CoA C acyltransferase, EC 1.3.1.10
   trans Dodec 2 enoyl acyl carrier protein + H+ + Nicotinamide adenine dinucleotide reduced -> Dodecanoyl ACP n C12:0ACP + NAD+  (cytosol)
   Genes: cce_0460

24. Dodecanoyl acyl carrier protein malonyl acyl carrier protein C acyltransferase, EC 2.3.1.41
   Dodecanoyl ACP n C12:0ACP + H+ + Malonyl acyl carrier protein -> 3 Oxotetradecanoyl acyl carrier protein + Acyl carrier protein + CO2  (cytosol)
   Genes: cce_4118

25. 3R 3 Hydroxytetradecanoyl acyl carrier protein NADP oxidoreductase, EC 1.1.1.100
   3 Oxotetradecanoyl acyl carrier protein + H+ + Nicotinamide adenine dinucleotide phosphate reduced -> 3R 3 Hydroxytetradecanoyl acyl carrier protein + NADP+  (cytosol)
   Genes: cce_2412

26. 3R 3 Hydroxypalmitoyl acyl carrier protein hydro lyase, EC 4.2.1.58
   3R 3 Hydroxytetradecanoyl acyl carrier protein -> H2O + Tetradecenoyl ACP n C14:1ACP  (cytosol)
   Genes: cce_2696

27. Tetradecanoyl acyl carrier protein malonyl CoA C acyltransferase, EC 1.3.1.10
   H+ + Nicotinamide adenine dinucleotide reduced + Tetradecenoyl ACP n C14:1ACP -> Myristoyl ACP n C14:0ACP + NAD+  (cytosol)
   Genes: cce_0460

28. Tetradecanoyl acyl carrier protein malonyl acyl carrier protein C acyltransferase, EC 2.3.1.41
   H+ + Malonyl acyl carrier protein + Myristoyl ACP n C14:0ACP -> 3 Oxohexadecanoyl acp + Acyl carrier protein + CO2  (cytosol)
   Genes: cce_4118

29. 3R 3 Hydroxypalmitoyl acyl carrier protein NADP oxidoreductase, EC 1.1.1.100
   3 Oxohexadecanoyl acp + H+ + Nicotinamide adenine dinucleotide phosphate reduced -> 3R 3 Hydroxypalmitoyl acyl carrier protein + NADP+  (cytosol)
   Genes: cce_2412

30. 3R 3 Hydroxypalmitoyl acyl carrier protein hydro lyase, EC 4.2.1.58
   3R 3 Hydroxypalmitoyl acyl carrier protein -> H2O + Hexadecenoyl ACP n C16:1ACP  (cytosol)
   Genes: cce_2696

31. Hexadecanoyl acyl carrier protein malonyl CoA C acyltransferase, EC 1.3.1.10
   H+ + Hexadecenoyl ACP n C16:1ACP + Nicotinamide adenine dinucleotide reduced -> NAD+ + Palmitoyl ACP n C16:0ACP  (cytosol)
   Genes: cce_0460

32. Palmitoyl ACP desaturase n C16 0ACP > n C16 1ACP, EC 1.14.19.2
   H+ + Nicotinamide adenine dinucleotide phosphate reduced + O2 + Palmitoyl ACP n C16:0ACP -> Palmitoleic acid + 2 H2O + NADP+  (cytosol)
   Genes: (cce_2713) or (cce_3759) or (cce_3989) or (cce_3100)

33. Hexadecanoyl acyl carrier protein malonyl acyl carrier protein C acyltransferase, EC 2.3.1.41
   H+ + Malonyl acyl carrier protein + Palmitoyl ACP n C16:0ACP -> 3 Oxooctadecanoyl acp + Acyl carrier protein + CO2  (cytosol)
   Genes: cce_4118

34. 3R 3 Hydroxyoctadecanoyl acyl carrier protein NADP oxidoreductase, EC 1.1.1.100
   3 Oxooctadecanoyl acp + H+ + Nicotinamide adenine dinucleotide phosphate reduced -> 3R 3 Hydroxyoctadecanoyl acyl carrier protein + NADP+  (cytosol)
   Genes: cce_2412

35. 3R 3 Hydroxyoctadecanoyl acyl carrier protein hydro lyase, EC 4.2.1.58
   3R 3 Hydroxyoctadecanoyl acyl carrier protein -> trans Octadec 2 enoyl acyl carrier protein + H2O  (cytosol)
   Genes: cce_2696

36. Octadecanoyl acyl carrier protein malonyl CoA C acyltransferase, EC 1.3.1.10
   trans Octadec 2 enoyl acyl carrier protein + H+ + Nicotinamide adenine dinucleotide reduced -> NAD+ + Octadecanoyl ACP n C18:0ACP  (cytosol)
   Genes: cce_0460

37. stearoyl ACP desaturase n C18 0ACP > n C18 1ACP, EC 1.14.19.2
   H+ + Nicotinamide adenine dinucleotide phosphate reduced + O2 + Octadecanoyl ACP n C18:0ACP -> 2 H2O + NADP+ + Octadecenoyl ACP n C18:1ACP  (cytosol)
   Genes: (cce_3989) or (cce_2713) or (cce_3100) or (cce_3759)

38. omega 6 fatty acid desaturase
   H+ + Nicotinamide adenine dinucleotide phosphate reduced + O2 + Octadecenoyl ACP n C18:1ACP -> 2 H2O + NADP+ + Octadecynoyl ACP n C18:2ACP  (cytosol)
   Genes: cce_3178

39. omega 3 fatty acid desaturase
   H+ + Nicotinamide adenine dinucleotide phosphate reduced + O2 + Octadecynoyl ACP n C18:2ACP -> 2 H2O + ocatadecatrienoyl ACP n C18:3 ACP + NADP+  (cytosol)
   Genes: cce_4388

40. b ketoacyl synthase
   Acetyl CoA + H+ + Malonyl acyl carrier protein -> Acetoacetyl ACP + CO2 + CoA  (cytosol)
   Genes: cce_1584

41. UDPglucose 1 2 diacylglycerol 3 D glucosyltransferase Cyanothece, EC 2.4.1.157
   0.02 1 2 Diacylglycerol Cyanothece + UDPglucose <-> 0.02 Monoglucosyldiacylglycerol Cyanothece + H+ + UDP  (cytosol)
   Genes: cce_3237

42. Glucosyl diacylglycerol epimerization
   0.02 Monoglucosyldiacylglycerol Cyanothece <-> 0.02 Monogalactosyldiacylglycerol Cyanothece  (cytosol)

43. digalactosyl diacylglycerol synthase
   0.02 Monogalactosyldiacylglycerol Cyanothece + UDPgalactose <-> 0.02 Digalactosyldiacylglycerol Cyanothece + H+ + UDP  (cytosol)
   Genes: cce_4654

44. UDP sulfoquinovose diacylglycerol alpha D sulfoquinovosyltransferase Cyanothece
   0.02 1 2 Diacylglycerol Cyanothece + UDP 6 sulfoquinovose <-> H+ + 0.02 Sulfoquinovosyldiacylglycerol Cyanothece + UDP  (cytosol)
   Genes: cce_1569